Pathway figure: Lactoferrin as a Human Genome “Guardian”—An Overall Point of View
Paper: Lactoferrin as a Human Genome “Guardian”—An Overall Point of View. Iwona Bukowska-Ośko, et al. Int J Mol Sci. 2022 May;23(9):5248. PMC9105968, F5
Candidate Homo sapiens genes, from OCR of the figure and alias matching: CDK1, MTOR, CDK6, CDK4, CDK2
Candidate Mus musculus genes, from OCR of the figure and alias matching: Cdk1, gs, Gs, Mtor, Cdk6, Cdk4, Cdk2

Caption: Modulation of cell cycle by bLF and rhLF demonstrated on the example of different cancer cells lines. During the cell cycle, LF can inhibit or activate several checkpoint regulators such as: cyclin-dependent kinase (CDK), and their associated inhibitor partners of the Cip/Kip family proteins (p21, p27), DNA damage response genes (p53) or mTOR/S6K pathway. In response to bLF and rhLF cancer target cells arrest in G0/G1 phase (e.g., HSC3 cells, head and neck cancer line), G1/G2 phase (e.g., OSCC, MDA-MD-231 cells, nasopharyngeal carcinoma cells), G2/M phase (e.g., ALL cells) or S phase (e.g., MDA-MB-231 cells, A549 cells). Key molecules that lead to cell cycle arrest are indicated by the red arrows. Illustration was created in BioRender.com (accessed on 21 April 2022).
